Relations of Homo sapiens ALG6 in Recon X, through Pathway Commons
Pathway Commons derived these pairs by rule from the database's reactions. Any PMIDs belong to those reactions, and may not test the pair.

ALG6 catalyses a step that precedes the step catalysed by ALG10 [PMID 10359825]; ALG8 [PMID 10359825, 12480927, 15235028, 16007612].
ALG6 controls consumption of alpha-D-glucosyl-(alpha-D-mannosyl)8-beta-D-mannosyldiacetylchitobiosyldiphosphodolichol; dolichyl beta-D-glucosyl phosphate [PMID 10359825, 10914684, 10924277, 16007612, 23430515].
ALG6 controls production of dolichyl phosphate(2-) [PMID 10359825, 16007612].